Relations of Homo sapiens ATF1 in PhosphoSitePlus, through Pathway Commons

ATF1 has its phosphorylation controlled by CDK3 [PMID 8887554, 9687510, 11335727, 12414794, 12660819, 16945922 and 10 more]; CSNK1A1 [PMID 8414969, 8600455, 18452278, 20730097, 24275569]; CSNK2A1 [PMID 8414969, 8600455, 18452278, 20730097, 24275569]; RPS6KA5 [PMID 8887554, 9687510, 11335727, 11909979, 12414794, 12660819 and 11 more].